EC 3.1.3.1: alkaline phosphatase (BRENDA) (part 7 of 13)

Gudjonsdottir, K.; Asgeirsson, B. Effects of replacing active site residues in a cold-active alkaline phosphatase with those found in its mesophilic counterpart from Escherichia coli (2008), FEBS J., 275, 117-127.
Organisms: Escherichia coli, Vibrio sp.
Protein: phoA (P00634) [Escherichia coli]
Substrates and products: p-nitrophenyl phosphate + H2O -> p-nitrophenol + phosphate [Vibrio sp., Escherichia coli]
Metals and ions: Mg2+ (wild-type enzyme most likely has one Mg2+ in the active site in addition to three Mg2+ that bind elsewhere. At 18°C with 10 mM Mg2+, the enzyme activity is completely stable over 160 min. With no Mg2+ in solution, the activity drops to 20% of the initial activity after 160 min) [Vibrio sp.]; Zn2+ (wild-type enzyme most likely has two Zn2+. Zn2+ release from the active site coincides with total protein structure unfolding) [Vibrio sp.]
Inhibitors (-): phosphate [Escherichia coli, Vibrio sp.]
Ki: 0.045 mM for phosphate (25°C, pH 8.0, wild-type enzyme) [Escherichia coli]; 0.39 mM for phosphate (25°C, pH 9.8, wild-type enzyme) [Vibrio sp.]; 0.77 mM for phosphate (25°C, pH 9.8, mutant enzyme W274K) [Vibrio sp.]; 3.45 mM for phosphate (25°C, pH 9.8, mutant enzyme H116D/W274K) [Vibrio sp.]; 5.25 mM for phosphate (25°C, pH 9.8, mutant enzyme H116D) [Vibrio sp.]
KM: 0.021 mM for p-nitrophenyl phosphate (25°C, pH 8.0, wild-type enzyme) [Escherichia coli]; 0.08 mM for p-nitrophenyl phosphate (25°C, pH 9.8, wild-type enzyme) [Vibrio sp.]; 0.19 mM for p-nitrophenyl phosphate (25°C, pH 9.8, mutant enzyme W274K) [Vibrio sp.]; 1.25 mM for p-nitrophenyl phosphate (25°C, pH 9.8, mutant enzyme H116D) [Vibrio sp.]; 1.44 mM for p-nitrophenyl phosphate (25°C, pH 9.8, mutant enzyme H116D/W274K) [Vibrio sp.]
kcat: 38 s-1 for p-nitrophenyl phosphate (25°C, pH 8.0, wild-type enzyme) [Escherichia coli]; 220 s-1 for p-nitrophenyl phosphate (25°C, pH 9.8, mutant enzyme W274K) [Vibrio sp.]; 830 s-1 for p-nitrophenyl phosphate (25°C, pH 9.8, mutant enzyme H116D) [Vibrio sp.]; 930 s-1 for p-nitrophenyl phosphate (25°C, pH 9.8, mutant enzyme H116D/W274K) [Vibrio sp.]; 1580 s-1 for p-nitrophenyl phosphate (25°C, pH 9.8, wild-type enzyme) [Vibrio sp.]
Variants: H116D (slightly less heat-stable than the wild-type enzyme. Mutant enzyme shows much reduced catalytic efficiencies as compared to the wild-type enzyme. kcat/KM is 29.7fold lower than wild-type value) [Vibrio sp.]; H116D/W274K (more heat-tolerant than the wild-type enzyme. Mutant enzyme shows much reduced catalytic efficiencies as compared to the wild-type enzyme. kcat/KM is 17.1fold lower than wild-type value) [Vibrio sp.]; W274K (more heat-tolerant than the wild-type enzyme. Mutant enzyme shows much reduced catalytic efficiencies as compared to the wild-type enzyme. kcat/KM is 30.6fold lower than wild-type value) [Vibrio sp.]
Thermal stability: 25 °C (t1/2: 94 min for wild-type value) [Vibrio sp.]; 30 °C (t1/2: 79 min for wild-type enzyme, 2600 min for mutant enzyme h116D) [Vibrio sp.]; 35 °C (t1/2: 31 min for wild-type enzyme, 63 min for mutant enzyme H116D, 2200 min for mutant enzyme H116S/W274K) [Vibrio sp.]; 40 °C (t1/2: 12 min for wild-type enzyme, 231 min for mutant enzyme W274K, 30 min for mutant enzyme H116D, 217 min for mutant enzyme H116D/W274K) [Vibrio sp.]; 45 °C (t1/2: 2.3 min for wild-type enzyme, 26 min for mutant enzyme W274K, 1.1 min for mutant enzyme H116D, 96 min for mutant enzyme H116D/W274K) [Vibrio sp.]; 50 °C (t1/2: 0.7 min for wild-type enzyme, 6 min for mutant enzyme W274K, 0.8 min for mutant enzyme H116D, 10 min for mutant enzyme H116D/W274K) [Vibrio sp.]; 55 °C (t1/2: 1.2 min for mutant enzyme W274K, 0.2 min for mutant enzyme H116D, 5 min for mutant enzyme H116D/W274K) [Vibrio sp.]; 55 °C (Tm-value for mutant enzyme H116D) [Vibrio sp.]; 57 °C (Tm-value for mutant enzymeW274K is 57.2°C) [Vibrio sp.]; 57 °C (Tm-value for wild-type enzyme is 56.5°C) [Vibrio sp.]; 59 °C (Tm-value for mutant enzyme H116D/W274K is 58.6°C) [Vibrio sp.]; 60 °C (t1/2: 0.5 min for mutant enzyme H116D/W274K) [Vibrio sp.]
Stability: loss of activity occurrs at urea concentrations below 1 M. The global structure is unfolded at urea concentrations in the range 1-3 M [Vibrio sp.]

Wu, J.R.; Shien, J.H.; Shieh, H.K.; Hu, C.C.; Gong, S.R.; Chen, L.Y.; Chang, P.C. Cloning of the gene and characterization of the enzymatic properties of the monomeric alkaline phosphatase (PhoX) from Pasteurella multocida strain X-73 (2007), FEMS Microbiol. Lett., 267, 113-120.
Organisms: Pasteurella multocida, Pasteurella multocida X-73
Protein: phoX (A1C3J6) [Pasteurella multocida, Pasteurella multocida X-73]
Substrates and products: AMP + H2O -> adenosine + phosphate [Pasteurella multocida, Pasteurella multocida X-73]; ATP + H2O -> ? [Pasteurella multocida, Pasteurella multocida X-73]; beta-glycerophosphate + H2O -> glycerol + phosphate [Pasteurella multocida, Pasteurella multocida X-73]; bis-p-nitrophenyl phosphate + H2O -> ? [Pasteurella multocida, Pasteurella multocida X-73]; D-glucose 1-phosphate + H2O -> D-glucose + phosphate [Pasteurella multocida]; D-glucose 6-phosphate + H2O -> D-glucose + phosphate [Pasteurella multocida]; diphosphate + H2O -> 2 phosphate [Pasteurella multocida]; p-nitrophenyl phosphate + H2O -> p-nitrophenol + phosphate [Pasteurella multocida, Pasteurella multocida X-73]
Metals and ions: Ca2+ (activates. D527 of PhoX might be the ligand bound to the catalytic calcium) [Pasteurella multocida]
Inhibitors (-): EDTA (0.01 mM, complete inhibition. Ca2+ is the best metal ion to reconstitute enzyme activity, followed by Co2+, Ni2+, Mn2+, and Mg2+. Zn2+, in contrast, failed to restore enzyme activity) [Pasteurella multocida]
Specific activity: 7.78 µmol/min/mg [Pasteurella multocida]
Subunits: monomer (2 * 72800, SDS-PAGE) [Pasteurella multocida]
Molecular weight: 70000 Da (gel filtration) [Pasteurella multocida]; 72800 Da (2 * 72800, SDS-PAGE) [Pasteurella multocida]
pH optimum: 10 [Pasteurella multocida]
Cloning: expression in Escherichia coli BL21 (DE3), full-length PhoX, and a truncated form that lacks the signal peptide [Pasteurella multocida]
Names used: phox [Pasteurella multocida]

Bogo, K.R.; Masui, D.C.; Leone, F.A.; Jorge, J.A.; Furriel, R.P. Structural and kinetic alterations of constitutive conidial alkaline phosphatase from the osmotically-sensitive mutant of Neurospora crassa (2006), Folia Microbiol. (Praha), 51, 431-437.
Organisms: Neurospora crassa
Protein: wild-type strain osmotically-sensitive mutant os-1
Substrates and products: 2-phosphoglycerate + H2O -> glycerol + phosphate (wild-type activity is 16.9% of wild-type activity with 4-nitrophenyl phosphate. Activity with mutant os-1 enzyme is 16.3fold higher than activity from wild-type enzyme); 4-nitrophenyl phosphate + H2O -> 4-nitrophenol + phosphate (activity with mutant os-1 enzyme is 12.2fold higher than activity from wild-type enzyme); ADP + H2O -> AMP + phosphate (wild-type activity is 16.9% of wild-type activity with 4-nitrophenyl phosphate. Activity with mutant os-1 enzyme is 1.2fold lower than activity from wild-type enzyme); AMP + H2O -> adenosine + phosphate (wild-type activity is 9.6% of wild-type activity with 4-nitrophenyl phosphate. Activity with mutant os-1 enzyme is 18.2fold higher than activity from wild-type enzyme); ATP + H2O -> ? (wild-type activity is 15.4% of wild-type activity with 4-nitrophenyl phosphate. Activity with mutant os-1 enzyme is 6.9fold higher than activity from wild-type enzyme); D-fructose 6-phosphate + H2O -> D-fructose + phosphate (wild-type activity is 2.2% of wild-type activity with 4-nitrophenyl phosphate. Activity with mutant os-1 enzyme is 52fold higher than activity from wild-type enzyme); D-glucose 1-phosphate + H2O -> D-glucose + phosphate (wild-type activity is 9.6% of wild-type activity with 4-nitrophenyl phosphate. Activity with mutant os-1 enzyme is 21fold higher than activity from wild-type enzyme); D-glucose 6-phosphate + H2O -> D-glucose + phosphate (wild-type activity is 6.6% of wild-type activity with 4-nitrophenyl phosphate. Activity with mutant os-1 enzyme is 34.5fold higher than activity from wild-type enzyme); no hydrolysis of diphosphate; O-phosphoserine + H2O -> serine + phosphate (wild-type activity is 14.0% of wild-type activity with 4-nitrophenyl phosphate. Activity with mutant os-1 enzyme is 10.9fold higher than activity from wild-type enzyme); O-phosphothreonine + H2O -> threonine + phosphate (wild-type activity is 21.3% of wild-type activity with 4-nitrophenyl phosphate. Activity with mutant os-1 enzyme is 9.8fold higher than activity from wild-type enzyme); O-phosphotyrosine + H2O -> tyrosine + phosphate (wild-type activity is 68.3% of wild-type activity with 4-nitrophenyl phosphate. Activity with mutant os-1 enzyme is 8.6fold higher than activity from wild-type enzyme)
Metals and ions: Co2+ (26% stimulation of hydrolysis of 4-nitrophenyl phosphate. KM: 0.0022 mM for wild-type enzyme, 0.00051 mM for mutant os-1 enzyme); Mg2+ (80% stimulation of hydrolysis of 4-nitrophenyl phosphate. KM: 0.0036 mM for wild-type enzyme, 0.0084 mM for mutant os-1 enzyme); Ni2+ (23% stimulation of hydrolysis of 4-nitrophenyl phosphate. KM: 0.0019 mM for wild-type enzyme, 0.0037 mM for mutant os-1 enzyme)
Inhibitors (-): phosphate; vanadate
Ki: 0.00056 mM for vanadate (37°C, pH 9.5, wild-type enzyme); 0.0075 mM for vanadate (37°C, pH 9.5, mutant os-1 enzyme); 0.55 mM for phosphate (37°C, pH 9.5, mutant os-1 enzyme); 1.6 mM for phosphate (37°C, pH 9.5, wild-type enzyme)
KM: 0.2 mM for 4-nitrophenyl phosphate (37°C, pH 9.5, mutant os-1 enzyme, without MgCl2); 0.27 mM for 4-nitrophenyl phosphate (37°C, pH 9.5, wild-type enzyme, without MgCl2); 0.4 mM for 4-nitrophenyl phosphate (37°C, pH 9.5, mutant os-1 enzyme, 2 mM MgCl2); 1.2 mM for 4-nitrophenyl phosphate (37°C, pH 9.5, wild-type enzyme, 2 mM MgCl2)
Specific activity: 173.4 µmol/min/mg
Source tissue: conidium
Post-translational modification: glycoprotein (contains 16% saccharide)
Subunits: trimer (2 * 36000 + 1 * 62000, SDS-PAGE)
Molecular weight: 36000 Da (2 * 36000 + 1 * 62000, SDS-PAGE); 62000 Da (2 * 36000 + 1 * 62000, SDS-PAGE); 137000 Da
pH optimum: 9.5
pH range: 8-10 (pH 8.0: about 50% of maximal activity of mutant enzyme os-1, pH 10: about 95% of maximal activity of mutant enzyme os-1)
Temperature optimum: 50 °C (wild-type strain); 65 °C (os-1 mutant)
Temperature range: 30-75 °C (30°C: about 60% of maximal activity of wild-type enzyme, about 45% of maximal activity of mutant enzyme os-1, 75°C: about 40% of maximal activity of wild-type enzyme, about 70% of maximal activity of mutant enzyme os-1)
pI: 2.7 (isoelectric focusing)
Thermal stability: 25 °C (stable for 10 days); 60 °C (biphasic thermoinactivation, t1/2 of mutant enzyme os-1 is 31.7 min for the fast phase and 3.0 h for the slow phase. The wild-type enzyme shows t1/2 values of 4.8 min and 80.3 min, respectively)
Storage: 4°C, 5 mM Tris-HCl buffer, stable for up to 6 months

Guimaraes, L.H.; Junior, A.B.; Jorge, J.A.; Terenzi, H.F.; Polizeli, M.L. Purification and biochemical characterization of a mycelial alkaline phosphatase without DNAase activity produced by Aspergillus caespitosus (2007), Folia Microbiol. (Praha), 52, 231-236.
Organisms: Aspergillus caespitosus
Substrates and products: 2-phosphoglycerate + H2O -> glycerol + phosphate (53.7% of the activity with 4-nitrophenyl phosphate); 3'-ITP + H2O -> ? (51.5% of the activity with 4-nitrophenyl phosphate); 4-nitrophenyl phosphate + H2O -> 4-nitrophenol + phosphate; adenosine 5'-(beta-glucosyl)diphosphate + H2O -> ? (29.8% of the activity with 4-nitrophenyl phosphate); ATP + H2O -> ? (57.8% of the activity with 4-nitrophenyl phosphate); D-fructose 6-phosphate + H2O -> D-fructose + phosphate (5.2% of the activity with 4-nitrophenyl phosphate); D-glucose 6-phosphate + H2O -> D-glucose + phosphate (19.4% of the activity with 4-nitrophenyl phosphate); glucose 1-phosphate + H2O -> glucose + phosphate (93% of the activity with 4-nitrophenyl phosphate); the purified alkaline phosphatase removes the 5'-phosphate group of a linearized plasmid without showing DNAase activity; phosphoserine + H2O -> phosphate + Ser (9.3% of the activity with 4-nitrophenyl phosphate); phosphothreonine + H2O -> phosphate + Thr (22.1% of the activity with 4-nitrophenyl phosphate); phosphotyrosine + H2O -> phosphate + Tyr (23.7% of the activity with 4-nitrophenyl phosphate); UTP + H2O -> ? (67% of the activity with 4-nitrophenyl phosphate)
Metals and ions: Mg2+ (10 mM MgSO4, activity is enhanced to 239% of control); MnCl2 (10 mM, activity is enhanced to 138% of control); NaCl (10 mM, activity is enhanced to 151% of control)
Activators (+): NH4Cl (10 mM, activity is enhanced to 165% of control)
Inhibitors (-): CaCl2 (1 mM, 32% inhibition); CuCl2 (10 mM, 24% inhibition); CuSO4 (10 mM, 71% inhibition); EDTA (10 mM, 71% inhibition); HgCl2 (10 mM, 74%inhibition); ZnCl2 (10 mM, 58% inhibition)
KM: 0.27 mM for 4-nitrophenyl phosphate (without Mg2+); 0.41 mM for 4-nitrophenyl phosphate (with Mg2+)
Specific activity: 50.4 µmol/min/mg
Source tissue: mycelium
Post-translational modification: glycoprotein (74% saccharide content)
Subunits: dimer (2 * 71000, SDS-PAGE)
Molecular weight: 71000 Da (2 * 71000, SDS-PAGE); 138000 Da (gel filtration)
pH optimum: 9
pH range: 8-10.5 (pH 8.0: about 65% of maximal activity, pH 10.5: about 95% of maximal activity)
Temperature optimum: 80 °C
Temperature range: 65-85 °C (65°C: about 55% of maximal activity, 85°C: about 55% maximal activity)
Thermal stability: 60 °C (60 min, about 5% of maximal activity); 70 °C (60 min, about 50% loss of activity)
Application: molecular biology (the purified alkaline phosphatase removes the 5'-phosphate group of a linearized plasmid without showing DNAase activity, indicating its potential for recombinant DNA technology)

Thedei, G.; Rossi, A. Identification of non-specific alkaline phosphatases in hyphal cells of the fungus Neurospora crassa by in situ histochemistry (2006), Genet. Mol. Res., 5, 483-486.
Organisms: Neurospora crassa
Source tissue: hypha three non-specific APase activities in non-permeabilized hyphal cells

Claassen, H.; Moenig, H.; Sel, S.; Werner, J.A.; Paulsen, F. Androgen receptors and gender-specific distribution of alkaline phosphatase in human thyroid cartilage (2006), Histochem. Cell Biol., 126, 381-388.
Organisms: Homo sapiens
Natural substrates and products: involvement of androgen receptor positive chondrocytes in thyroid cartilage mineralization, probably by a testosterone-linked stimulation of alkaline phosphatase
Source tissue: thyroid cartilage (enzyme activity of alkaline phosphatase is not observed in chondrocytes of the subperichondral and central cartilage layer of thyroid cartilage prior to cartilage mineralization. In the thyroid cartilage of a male foetus from 23rd gestational week, as well as from a 9-year-old girl and an 11-year-old boy, the enzymohistochemical reaction is negative. Beginning approximately at the middle of the second decade, the reaction product of the enzyme alkaline phosphatase is detected in distinct chondrocytes in the neighbourhood of mineralized cartilage areas or within the mineralized cartilage. In a comparison of aged-matched thyroid cartilages, male thyroid cartilage often contains more chondrocytes with a positive enzymohistochemical reaction for alkaline phosphatase than samples from females)

Mukherjee, S.; Golder, D.; Rana, S.; Jana, B.B. Responses of succinate dehydrogenase and non-specific alkaline phosphatases and mortality of tilapia to ambient pH stress in a sewage-fed aquaculture pond (2007), Indian J. Exp. Biol., 45, 630-637.
Organisms: Oreochromis mossambicus
Localisation: intracellular
Source tissue: gill (high pH-values increase enzyme activity); liver (high pH-values increase enzyme activity)
Application: agriculture (analysis of non-specific alkaline phosphatase activity can be used to analyze the phosphate status of the ambient environment)

Lee, M.W.; Muramatsu, T.; Uekusa, T.; Lee, J.H.; Shimono, M. Heat stress induces alkaline phosphatase activity and heat shock protein 25 expression in cultured pulp cells (2008), Int. Endod. J., 41, 158-162.
Organisms: Rattus norvegicus
Source tissue: pulp heat stress enhances ALP activity in pulp cells

Orhanovic, S.; Bucevic-Popovic, V.; Pavela-Vrancic, M.; Vujaklija, D.; Gamulin, V. Effect of a T81A mutation at the subunit interface on catalytic properties of alkaline phosphatase from Escherichia coli (2006), Int. J. Biol. Macromol., 40, 54-58.
Organisms: Escherichia coli
Substrates and products: 4-nitrophenyl phosphate + H2O -> 4-nitrophenol + phosphate
Inhibitors (-): phosphate
Ki: 0.0061 mM for phosphate (25°C, pH 8, wild-type enzyme); 0.0065 mM for phosphate (25°C, pH 8, mutant enzyme T81A); 0.1 mM for phosphate (25°C, pH 10.5, wild-type enzyme); 0.14 mM for phosphate (25°C, pH 10.5, mutant enzyme T81A)
KM: 0.0073 mM for 4-nitrophenyl phosphate (25°C, pH 8, mutant enzyme T81A); 0.0078 mM for 4-nitrophenyl phosphate (25°C, pH 8, wild-type enzyme); 0.16 mM for 4-nitrophenyl phosphate (25°C, pH 8, wild-type enzyme); 0.23 mM for 4-nitrophenyl phosphate (25°C, pH 8, mutant enzyme T81A)
kcat: 3.4 s-1 for 4-nitrophenyl phosphate (25°C, pH 8, mutant enzyme T81A); 18 s-1 for 4-nitrophenyl phosphate (25°C, pH 10.5, mutant enzyme T81A); 24.39 s-1 for 4-nitrophenyl phosphate (25°C, pH 10.5, mutant enzyme T81A); 26 s-1 for 4-nitrophenyl phosphate (25°C, pH10.5, wild-type enzyme); 34 s-1 for 4-nitrophenyl phosphate (25°C, pH 8, wild-type enzyme); 36.98 s-1 for 4-nitrophenyl phosphate (25°C, pH 8, mutant enzyme T81A); 61.84 s-1 for 4-nitrophenyl phosphate (25°C, pH 8, wild-type enzyme)
Variants: T81A (the T81A mutant displays a somewhat lower affinity than the wild-type enzyme for both substrate and phosphate, while kcat does not change significantly)

Kouassi, G.K.; Anantheswaran, R.C.; Knabel, S.J.; Floros, J.D. Effect of high-pressure processing on activity and structure of alkaline phosphatase and lactate dehydrogenase in buffer and milk (2007), J. Agric. Food Chem., 55, 9520-9529.
Organisms: Bos taurus
Source tissue: intestinal mucosa
Stability: activity of alkaline phosphatase is not affected after 6 min of pressure treatments (206-620 MPa), regardless of the medium in which the enzyme is prepared. Increasing the processing time to 12 min significantly reduces the activity of alkaline phosphatase at 620 MPa. Circular dichroism data demonstrated a partial change in the secondary structure of ALP at 620 MPa leading to a random coil structure
Names used: alkaline phosphatase VI-1

Zalatan, J.G.; Catrina, I.; Mitchell, R.; Grzyska, P.K.; Obrien, P.J.; Herschlag, D.; Hengge, A.C. Kinetic isotope effects for alkaline phosphatase reactions: implications for the role of active-site metal ions in catalysis (2007), J. Am. Chem. Soc., 129, 9789-9798.
Organisms: Escherichia coli
Substrates and products: 4-nitrophenyl phosphate + H2O -> 4-nitrophenol + phosphate (strong support for a model in which electrostatic interactions between the bimetallo Zn2+ site and a nonbridging phosphate ester oxygen atom make a significant contribution to the large rate enhancement observed for alkaline phosphatase-catalyzed phosphate monoester hydrolysis)
Metals and ions: Zn2+ (strong support for a model in which electrostatic interactions between the bimetallo Zn2+ site and a nonbridging phosphate ester oxygen atom make a significant contribution to the large rate enhancement observed for alkaline phosphatase-catalyzed phosphate monoester hydrolysis)

Levieux, D.; Geneix, N.; Levieux, A. Inactivation-denaturation kinetics of bovine milk alkaline phosphatase during mild heating as determined by using a monoclonal antibody-based immunoassay (2007), J. Dairy Res., 74, 296-301.
Organisms: Bos taurus
Source tissue: milk
Thermal stability: 50 °C (30 min, aout 13% loss of activity); 56 °C (a monoclonal antibody based capture immunoassay is used to study the kinetics of alkaline phosphatase heat denaturation in bovine milk over a range 50-60°C for 5 to 60 min using a colorimetric quantification of the enzyme activity as a reference test. A denaturation midpoint is obtained at 56°8C for a 30 min heating); 60 °C (30 min, 96.5% loss of activity)
Application: food industry (quantification of alkaline phosphatase by using a monoclonal antibody-based immunoassay immunoassay is appropriate for determining mild time/temperature treatment of milk and for the control of milk pasteurization)

Rauschenbach, I.Y.; Bogomolova, E.V.; Gruntenko, N.E.; Adonyeva, N.V.; Chentsova, N.A. Effects of juvenile hormone and 20-hydroxyecdysone on alkaline phosphatase activity in Drosophila under normal and heat stress conditions (2007), J. Insect Physiol., 53, 587-591.
Organisms: Drosophila melanogaster, Drosophila virilis
Source tissue: whole body (both 20-hydroxyecdysone feeding of the flies and juvenile hormone application leads to a substantial rise in ALP activity) [Drosophila virilis]; whole body (both 20-hydroxyecdysone feeding of the flies and juvenile hormone application leads to a substantial rise in ALP activity. ALP activity in young females of a juvenile hormone-deficient strain of Drosophila melanogaster, apterous56f is lower than activity in wild type) [Drosophila melanogaster]

Choi, J.J.; Park, J.W.; Shim, H.; Lee, S.; Kwon, M.; Yang, J.; Hwang, H.; Kwon, S. Cloning, expression, and characterization of a hyperalkaline phosphatase from the thermophilic bacterium Thermus sp. T351 (2006), J. Microbiol. Biotechnol., 16, 272-279.
Organisms: Thermus sp., Thermus sp. T351
Protein: B8K1W1 [Thermus sp., Thermus sp. T351]
Substrates and products: 2'-deoxyadenosine 5'-monophosphate + H2O -> ? (113.3% of the activity with 4-nitrophenyl phosphate) [Thermus sp., Thermus sp. T351]; 4-nitrophenyl phosphate + H2O -> 4-nitrophenol + phosphate [Thermus sp., Thermus sp. T351]; 5-bromo-4-chloro-3-indolyl phosphate + H2O -> ? (50.3% of the activity with 4-nitrophenyl phosphate) [Thermus sp., Thermus sp. T351]; adenosine 5'-monophosphate + H2O -> ? (306.1% of the activity with 4-nitrophenyl phosphate) [Thermus sp.]; adenosine 5'-triphosphate + H2O -> ? (257.4% of the activity with 4-nitrophenyl phosphate) [Thermus sp.]; alpha-naphthyl acid phosphate + H2O -> ? (88.6% of the activity with 4-nitrophenyl phosphate) [Thermus sp.]; bis(p-nitrophenyl) phosphate + H2O -> ? (6.1% of the activity with 4-nitrophenyl phosphate) [Thermus sp., Thermus sp. T351]; cytidine 5'-monophosphate + H2O -> ? (343.8% of the activity with 4-nitrophenyl phosphate) [Thermus sp.]; glycerophosphate + H2O -> ? (248.7% of the activity with 4-nitrophenyl phosphate) [Thermus sp., Thermus sp. T351]; guanosine 5'-monophosphate + H2O -> ? (358.8% of the activity with 4-nitrophenyl phosphate) [Thermus sp.]; uridine 5'-monophosphate + H2O -> ? (388.6% of the activity with 4-nitrophenyl phosphate) [Thermus sp.]
Metals and ions: Co2+ (1 mM, activates) [Thermus sp.]; Mg2+ (1 mM, 10fold activation) [Thermus sp.]; Mn2+ (1 mM, slight activation) [Thermus sp.]; Zn2+ (1 mM, slight activation) [Thermus sp.]
Inhibitors (-): EDTA [Thermus sp.]
KM: 0.039 mM for 4-nitrophenyl phosphate (80°C, pH 12) [Thermus sp.]
Specific activity: 30.8 µmol/min/mg [Thermus sp.]
Subunits: x * 52000, SDS-PAGE [Thermus sp.]; x * 54407, calculated from sequence [Thermus sp.]
Molecular weight: 52000 Da (x * 52000, SDS-PAGE) [Thermus sp.]; 54407 Da (x * 54407, calculated from sequence) [Thermus sp.]
pH optimum: 12 [Thermus sp.]
Temperature optimum: 80 °C [Thermus sp.]
Temperature range: 60-90 °C (60°C: aout 50% of maximal activity, 90°C: about 40% of maximal activity) [Thermus sp.]
pH stability: 7-12 (25°C, 16 h, stable) [Thermus sp.]
Thermal stability: 85 °C (half-life is 103 min) [Thermus sp.]
Cloning: expressed under the control of the T7lac promoter on the expression vector pET-22b(+) in Escherichia coli BL21(DE3) [Thermus sp.]
Purification: recombinant [Thermus sp.]

Wang, E.; Koutsioulis, D.; Leiros, H.K.; Andersen, O.A.; Bouriotis, V.; Hough, E.; Heikinheimo, P. Crystal structure of alkaline phosphatase from the Antarctic bacterium TAB5 (2007), J. Mol. Biol., 366, 1318-1331.
Organisms: Antarctic bacterium TAB5
Protein: phoA (Q9KWY4)
Crystal structure: hanging-drop, vapour-diffusion method at 4°C

Giocondi, M.C.; Besson, F.; Dosset, P.; Milhiet, P.E.; Le Grimellec, C. Temperature-dependent localization of GPI-anchored intestinal alkaline phosphatase in model rafts (2007), J. Mol. Recognit., 20, 531-537.
Organisms: Bos taurus
Localisation: temperature-dependent localization of the glycosylphosphatidylinositol-anchored bovine intestinal alkaline phophatase into model raft made of palmitoyloleoylphosphatidylcholine/sphingomyelin/cholesterol supported membranes. Atomic force microscopy shows that the inserted BIAP is localized in the sphingomyelin/cholesterol enriched ordered domains at low temperature. Above 30°C, BIAP redistributes and is present in both the fluid palmitoyloleoylphosphatidylcholine enriched and the ordered sphingomyelin/cholesterol domains
Source tissue: intestine
Names used: BIAP

Sogabe, N.; Maruyama, R.; Hosori, T.; Goseki-Sone, M. Enhancement effects of vitamin K1 (phylloquinone) or vitamin K2 (menaquinone-4) on intestinal alkaline phosphatase activity in rats (2007), J. Nutr. Sci. Vitaminol., 53, 219-224.
Organisms: Rattus norvegicus
Source tissue: intestine (brush border of intestinal epithelial cells. Vitamin K1 and K2 as nutritional factors enhance intestinal alkaline phosphatase activity)

So, P.P.; Tsui, F.W.; Vieth, R.; Tupy, J.H.; Pritzker, K.P. Inhibition of alkaline phosphatase by cysteine: implications for calcium pyrophosphate dihydrate crystal deposition disease (2007), J. Rheumatol., 34, 1313-1322.
Organisms: Homo sapiens
Substrates and products: 4-nitrophenyl phosphate + H2O -> 4-nitrophenol + phosphate
Inhibitors (-): Cys (uncompetitive inhibition of phosphatase activity, mixed-competitive inhibition of inorganic pyrophosphatase activity. Inorganic pyrophosphatase activity is inhibited more than phosphatase activity. Ca2+ and Mg2+ ion concentrations may regulate this inhibition)
KM: 0.0156 mM for 4-nitrophenyl phosphate (37°C, pH 7.4, 1 mM Ca2+); 0.019 mM for 4-nitrophenyl phosphate (37°C, pH 7.4, with Ca2+ and Mg2+); 0.027 mM for 4-nitrophenyl phosphate (37°C, pH 7.4, 1 mM Ca2+, 1 mM Mg2+); 0.035 mM for 4-nitrophenyl phosphate (37°C, pH 7.4, 1 mM Mg2+)
Source tissue: blood plasma
Application: medicine (the control of endogenous inhibitors, such as cysteine, that interfere with the ability of tissue nonspecific alkaline phosphatase to regulate calcium pyrophosphate dihydrate crystal formation and dissolution in joints could be a potential therapeutic option for calcium pyrophosphate dihydrate crystal deposition disease)
Names used: tissue nonspecific alkaline phosphatase; TNAP

Bednarska, K.; Klink, M.; Sulowska, Z. Application of intracellular alkaline phosphatase activity measurement in detection of neutrophil adherence in vitro (2006), Mediators Inflamm., 2006, 19307.
Organisms: Homo sapiens
Substrates and products: 4-methylumbelliferyl phosphate + H2O -> 4-methylumbelliferone + phosphate
Source tissue: blood
Application: analysis (application of intracellular alkaline phosphatase activity measurement in detection of neutrophil adherence in vitro)

Cho-Ngwa, F.; Mbua, E.N.; Nchamukong, K.G.; Titanji, V.P. Detection, purification and characterisation of a secretory alkaline phosphatase from Onchocerca species (2007), Mol. Biochem. Parasitol., 156, 136-143.
Organisms: Onchocerca ochengi
Substrates and products: 4-nitrophenyl phosphate + H2O -> 4-nitrophenol + phosphate
Inhibitors (-): HPO42- (competitive); L-Phe (mixed-type inhibition)
Ki: 3.18 mM for L-Phe (37°C, pH 9.8); 3.33 mM for HPO42- (37°C, pH 9.8)
KM: 0.56 mM for 4-nitrophenyl phosphate (37°C, pH 9.8)
Specific activity: 7.86 µmol/min/mg
Subunits: dimer (the 90000 Da monomeric species dimerises to about 180000 Da upon purification)
pH optimum: 10.2
pH range: 9-11 (pH 9.0: about 35% of maximal activity, pH 11.0: about 35% of maximal activity)
Stability: requires Mg2+ and dithiothreitol for stability throughout its purification; sodium dodecyl sulphate at 2% (w/v) stabilises the enzyme during freezing

Angkawidjaja, C.; Kuwahara, K.; Omori, K.; Koga, Y.; Takano, K.; Kanaya, S. Extracellular secretion of Escherichia coli alkaline phosphatase with a C-terminal tag by type I secretion system: purification and biochemical characterization (2006), Protein Eng. Des. Sel., 19, 337-343.
Organisms: Escherichia coli
Subunits: dimer
pH optimum: 8.5 (wild-type enzyme and alkaline phosphatase fused to a C-terminal region of Pseudomonas sp. MIS38 lipase)
pH range: 7.5-9.5 (pH 7.5: about 60% of maximal activity, pH 9.5: about 65% of maximal activity, wild-type enzyme and alkaline phosphatase fused to a C-terminal region of Pseudomonas sp. MIS38 lipase)
Temperature optimum: 60-70 °C (wild-type enzyme and alkaline phosphatase fused to a C-terminal region of Pseudomonas sp. MIS38 lipase)
Temperature range: 30-85 °C (30°C: about 60% of maximal activity, 85°C: about 40% of maximal activity, wild-type enzyme and alkaline phosphatase fused to a C-terminal region of Pseudomonas sp. MIS38 lipase)
Thermal stability: 90 °C (10 min, pH 8.5, containing 10 mM MgCl2 and 1 mM ZnSO4, about 50% loss of activity); 95 °C (10 min, pH 8.5, containing 10 mM MgCl2 and 1 mM ZnSO4, aout 80% loss of activity)
Cloning: Escherichia coli alkaline phosphatase is fused to a C-terminal region of Pseudomonas sp. MIS38 lipase (PML) and examined for secretion using the Escherichia coli cells carrying the heterologous type I secretion system. PML is one of the passenger proteins of TISS and contains 12 repetitive sequences and a secretion signal at the C-terminal region. The fusion protein is efficiently secreted to the extracellular medium, while alkaline phosphatase is not secreted at all, indicating that the secretion of alkaline phosphatase is promoted by a secretion signal of Pseudomonas sp. MIS38 lipase. The fusion protein purified from the culture supernatant existed as a homodimer, like AP, and is indistinguishable from alkaline phosphatase in enzymatic properties and stability

Rodrigues, M.C.; Guimaraes, L.H.; Liberato, J.L.; de Lourdes Teixeira de Moraes Polizeli, M.; dos Santos, W.F. Acid and alkaline phosphatase activities of a fraction isolated from Parawixia bistriata spider venom (2006), Toxicon, 47, 854-858.
Organisms: Parawixia bistriata
Substrates and products: p-nitrophenyl phosphate + H2O -> p-nitrophenol + phosphate
Metals and ions: BaCl2 (10 mM, 3.4fold increase in activity); CaCl2 (1 mM, 1.6fold increase in activity); MgCl2 (10 mM, 2.1fold increase in activity)
Activators (+): EDTA (10 mM, 2.7fold increase in activity)
Inhibitors (-): ZnCl2 (1 mM, 16% inhibition)
Source tissue: venom
pH optimum: 8.5
pH range: 8-9.5 (pH 8.0: about 90% of maximal activity, pH 9.5: about 75% of maximal activity)
Temperature optimum: 55 °C
Temperature range: 45-65 °C (45°C: about 60% of maximal activity, 65°C: about 40% of maximal activity)

Bodrogi, L.; Brands, R.; Raaben, W.; Seinen, W.; Baranyi, M.; Fiechter, D.; Bosze, Z. High level expression of tissue-nonspecific alkaline phosphatase in the milk of transgenic rabbits (2006), Transgenic Res., 15, 627-636.
Organisms: Homo sapiens
Protein: ALPL (P05186) (precursor)
Cloning: two transgenic rabbit lines are created by pronuclear microinjection with the whey acidic protein promoter-humanTNAP minigene (WAP-hTNAP). lactating females of both lines produce biologically active human TNAP. The recombinant alkaline phosphatase is associated with the membrane of milk fat globules. Use of transgenic rabbits as bioreactors for bulk production of human tissue-nonspecific alkaline phosphatase in milk
Names used: tissue-nonspecific alkaline phosphatase; TNAP

Chida, K.; Taguchi, M. Change in localization of alkaline phosphatase and mannosidase II by colchicine treatment of primary cultures of fetal rat hepatocytes (2008), Acta Histochem. Cytochem., 41, 1-5.
Organisms: Rattus norvegicus
Localisation: cytoplasm; in hepatocytes cultured in the same medium containing colchicine, the structure of microtubules in the cytoplasm is lost, ALP is localized in coarse granular sites of the cytoplasm; perinuclear space; perinuclear space (in hepatocytes cultured in basal medium, ALP is localized in the perinuclear cytoplasm); plasma membrane (when hepatocytes are cultured in dexamethasone-supplemented medium, ALP is also localized in the plasma membrane surrounding the bile canaliculus-like structure that is formed between adjacent cells); plasma membrane (hepatocytes cultured in dexamethason-supplemented medium); specific granule (hepatocytes cultured in colchicine-containing medium)
Source tissue: hepatocyte (fetal); hepatocyte (primary cultures of fetal rat hepotocytes are used)
Application: molecular biology (colchicine inhibits the dexamethasone-promoted translocation of ALP to the plasma membrane surrounding the bile canaliculus-like structure in primary cultures of fetal rat hepatocytes by disassembling microtubules and discomposing the Golgi complex)
Names used: alkaline phosphatase; ALP